Pathway figure: Concanavalin A-induced autoimmune hepatitis model in mice: Mechanisms and future outlook
Paper: Concanavalin A-induced autoimmune hepatitis model in mice: Mechanisms and future outlook. Yang Liu, et al. Open Life Sci. 2022;17(1):91-101. PMC8886606, F1
Text mining of the figure suggests these Homo sapiens genes: IL1B, ICAM1, CXCR3, FAS
Text mining of the figure suggests these Mus musculus genes: Cxcr3, Fas, Fasl

Caption: The multicellular participation mechanism participated in establishing the Con A-induced liver injury mouse model. Con A was capable of attaching to MHC class II, MR, and ICMA-1. Th0 cell differentiated into Th1, Th2, Th17, and Treg by the recognition of MHC class II-Con A complex via TCR, and Th1 and Th17 induced the hepatocyte necrosis and apoptosis by secreting TNF-α, IFN-γ, IL-17, and IL-22, while Th2 and Treg would induce tolerance toward Con A by secreting IL-10 or expressing CTLA. Th0 could also migrate to the inflamed tissue by adhering to CXCLs via CXCR3. The NKT directly induced the death of hepatocytes or SECs by expressing TNF-α and IFN-γ after combining with this lectin through TCR. The MRs, located on the surface of macrophages and neutrophils, contain multiple CTLD, and the N-acetylglucosamine of Con A can combinate to the MRs to induce the receptor-mediated endocytosis and phagocytosis to maintain the stability of the internal environment. At the same time, Con A also can lead to the activation of macrophages and neutrophils via MRs, to increase the release of superoxide anions and induce the synthesis of cytokines (including TNF-α, IFN-γ, IL-1β, MIP-2, and ROS). Con A promoted the expression of β 2-integrin on neutrophils, which was essential for neutrophil recruitment. The attachment of SECs to Con via MR, MHC class II, and ICAM-1 could give rise to their death, facilitating the adhesion of Con A to KCs. CTLs would activate by the Con A-mediated expression of TNF-α and IFN-γ and infiltrate to the necrotic area by recognizing MHC class I expressed on the surface of damaged hepatocytes, which is absent from the normal liver tissue. Both CTLs and NKTs contributed to the apoptosis of hepatic cells via the Fas/FasL pathway.
